ZDB-PUB-190429-2 dicer and drosha in pro-miRNA processing
GO-CAM causal activity model. Organism: Danio rerio.

Activities:
1. protein binding, enabled by dicer1 [physical interaction: PMID 31029426]
   input: tarbp2 [PMID 31029426]
2. protein binding, enabled by drosha [physical interaction: PMID 31029426]
   input: dgcr8 [PMID 31029426]
3. activity of dicer1 [direct assay: PMID 31029426]
   is causally upstream of or within, positive effect (+) pre-miRNA processing [direct assay: PMID 31029426]
4. activity of drosha [genetic interaction: PMID 31029426]
   is causally upstream of or within, positive effect (+) primary miRNA processing [genetic interaction: PMID 31029426]
Other statements:
- dicer1
- molecular_function
- pre-miRNA processing

Gene products: dgcr8, dicer1, drosha, tarbp2